# CD28
Organism: Homo sapiens
Protein name: T-cell-specific surface glycoprotein CD28

Receptors in cell-cell communication lists:
1. CD80 (T-lymphocyte activation antigen CD80): listed by CellPhoneDB (via LIANA), ConnectomeDB2025, LIANA consensus, NicheNet v1, NicheNet v2, OmniPath ligrecextra, connectomeDB2020; most lists have ligand and receptor the other way round; plasma membrane ligand; PMID 17953528, 2164219, 21982860, 7964482, 1847722, 7545666, 21487479, 15610849
2. CD86 (T-lymphocyte activation antigen CD86): listed by Baccin 2019 (via LIANA), CellPhoneDB (via LIANA), ConnectomeDB2025, LIANA consensus, NicheNet v2, OmniPath ligrecextra, connectomeDB2020; most lists have ligand and receptor the other way round; plasma membrane ligand; PMID 7534620, 21487479, 7513726, 11021528, 21931534
3. CD4 (T-cell surface glycoprotein CD4): listed by NicheNet v1, NicheNet v2; predicted
4. TMEM95 (Sperm-egg fusion protein TMEM95): listed by Cellinker (via LIANA), NicheNet v2
5. CD247 (T-cell surface glycoprotein CD3 zeta chain): listed by NicheNet v2
6. CTLA4 (Cytotoxic T-lymphocyte protein 4): listed by NicheNet v1; predicted